C1y-C2x:O1a-*:C1x+C1y-C1x+C2y; C1y-C2y:*-*:C1x+C1y+C5a-C1x+C2x+C5a
KEGG reaction class RC02034 (atom-type changes at the reaction centre, the different atoms and the matched atoms)

[Substrate-product pairs]
* Cyclohex-1-ene-1-carbonyl-CoA / 2-Hydroxycyclohexane-1-carbonyl-CoA
* Perillyl-CoA / 2-Hydroxy-4-isopropenylcyclohexane-1-carboxyl-CoA

[Reactions]
* Cyclohex-1-ene-1-carbonyl-CoA + H2O <=> 2-Hydroxycyclohexane-1-carbonyl-CoA (R05600)
* Perillyl-CoA + H2O <=> 2-Hydroxy-4-isopropenylcyclohexane-1-carboxyl-CoA (R06369)

[Pathways]
* Benzoate degradation (rn00362)
* Limonene degradation (rn00903)
* Metabolic pathways (rn01100)
* Microbial metabolism in diverse environments (rn01120)
* Degradation of aromatic compounds (rn01220)

[Orthologs]
* cyclohex-1-ene-1-carboxyl-CoA hydratase [EC:4.2.1.-] (K07534)
